Drug: Samarium Sm 153 lexidronam (USP)
KEGG drug D08504
Also called: Samarium (153Sm) lexidronam (INN); Quadramet (TN)

Properties:
- Formula: C6H12N2O12P4. Sm. 5H
- Exact mass: 585.8953
- Mol weight: 583.46

Efficacy:
- Diagnostic, Radioactive agent

Classification:
- Anatomical Therapeutic Chemical (ATC) classification > V VARIOUS > V10 THERAPEUTIC RADIOPHARMACEUTICALS > V10B PAIN PALLIATION (BONE SEEKING AGENTS) > V10BX Various pain palliation radiopharmaceuticals > V10BX02 Samarium (153Sm) lexidronam

Comment:
- ATC code: V10BX02
- Chemical structure group: DG01196

Cross-references:
- CAS: 154427-83-5
- PubChem: 96025189
- LigandBox: D08504
